Identification of biomarkers of response to preoperative talazoparib monotherapy in treatment naïve gBRCA+ breast cancers
Identification of biomarkers of response to preoperative talazoparib monotherapy in treatment naïve gBRCA+ breast cancers. Xuan Liu, et al. NPJ Breast Cancer. 2022;8:64. PMC9090765, F5

a This table shows each of the tumors in the trial, grouped by RCB status. The tumors predicted to have an activated Hypoxia pathway, based on the pathway signature and expression of HIF targets, are indicated in the first row with a “+”. The EMT / Stem Cell status is determined from the expression of the leading edge EMT genes. Shieldin Loss reflects the concomitant loss of copy number and expression of SHLD2. b In this cohort of gBRCA mutant breast cancer patients, loss of shieldin, high hypoxia signature, or high EMT/Stem Cell signature is predictive of resistance.
